Neutrophil migration enabled by itgb2 Drer
GO-CAM causal activity model. Organism: Danio rerio.

Activities:
1. activity of itgb2 [mutant phenotype: PMID 34557186]
   is causally upstream of or within neutrophil migration [mutant phenotype: PMID 34557186]
Other statements:
- itgb2
- molecular_function
- neutrophil migration

Gene products: itgb2